Pathway: riboflavin biosynthesis
Organism: Shewanella denitrificans (strain OS217 / ATCC BAA-1090 / DSM 15013)

Class: Cofactor biosynthesis

Sub-pathway: 5-amino-6-(D-ribitylamino)uracil from GTP
Step 1 of 4: GTP cyclohydrolase-2, gene ribA (Sden_1447), UniProt Q12P94, EC 3.5.4.25
  GTP + 4 H2O = 2,5-diamino-6-hydroxy-4-(5-phosphoribosylamino)-pyrimidine + formate + 2 phosphate + 3 H(+) [RHEA:23704]
  Cofactors: Zn(2+)
  Function: Catalyzes the conversion of GTP to 2,5-diamino-6-ribosylamino-4(3H)-pyrimidinone 5'-phosphate (DARP), formate and pyrophosphate.
  Evidence for the pathway: by sequence model

Sub-pathway: riboflavin from 2-hydroxy-3-oxobutyl phosphate and 5-amino-6-(D-ribitylamino)uracil
Step 1 of 2: 6,7-dimethyl-8-ribityllumazine synthase, gene ribH (Sden_1147), UniProt Q12Q43, EC 2.5.1.78
  (2S)-2-hydroxy-3-oxobutyl phosphate + 5-amino-6-(D-ribitylamino)uracil = 6,7-dimethyl-8-(1-D-ribityl)lumazine + phosphate + 2 H2O + H(+) [RHEA:26152]
  Evidence for the pathway: by sequence model
